Beta defensins

Organism: Homo sapiens
Source: Reactome R-HSA-1461957

Humans have 38 beta-defensin genes plus 9-10 pseudogenes (details available on the HGNC website at http://www.genenames.org/genefamilies/DEFB). Many beta-defensins are encoded by recently duplicated genes giving rise to identical transcripts. Nomenclature is confusing and currently in transition. Uniprot recommended names are used throughout this pathway.
Many beta-defensins show expression that correlates with infection (Sahl et al. 2005, Pazgier et al. 2006). All so far characterized beta-defensins, i.e. beta-defensin 1 (hBD1), 4A (hBD2), 103 (hBD3), 104 (hBD4), 106 (hBD6), 118 (hBD18) and 128 (hBD28) have antimicrobial properties (Pazgier et al. 2006). For beta-defensins 4A, 103 and 118 (hBD2, 3, and 18) this has been shown to correlate with membrane permeabilization effects (Antcheva et al. 2004, Sahl et al. 2005, Yenugu et al. 2004). Electrostatic interaction and disruption of microbial membranes is widely believed to the primary mechanism of action for beta-defensins. Two models explain how membrane disruption takes place, the 'pore model' which postulates that beta-defensins form transmembrane pores in a similar manner to alpha-defensins, and the 'carpet model', which suggests that beta-defensins act as detergents. Beta-defensins contain 6 conserved cysteine residues that in beta-defensins 1, 4A and 103 (hBD1-3) are experimentally confirmed to be cross-linked 1-5, 2-4, 3-6. The canonical sequence for beta-defensins is x2-10Cx5-6(G/A)xCX3-4Cx9-13Cx4-7CCxn. Structurally they are similar to alpha-defensins but with much shorter pre-regions. Though dimerization of some beta-defensins has been reported this is not the case for all and it is unclear whether it is required for function. The majority of functional studies have focused on beta-defensin 103 (hBD3), which has the most significant antimicrobial activity at physiological salt concentrations (Harder et al. 2001). Beta-defensin 103 is highly cationic with a net charge of +11 e0. It exhibits broad-spectrum antimicrobial activity against gram-positive bacteria and some gram-negative bacteria (Harder et al. 2001), though some species are highly resistant (Sahly et al. 2003). Sensitivity correlates with lipid composition of the membrane, with more negatively-charged lipids correlating with larger beta-defensin 103-induced changes in membrane capacitance (Bohling et al. 2006). Though membrane disruption is widely believed to be the primary mechanism of action of beta-defensins they have other antimicrobial properties, such as inhibition of cell wall biosynthesis (Sass et al. 2010), and chemoattractant effects (Yang et al. 1999, Niyonsaba et al. 2002, 2004). The chemotactic activity of beta-defensins 1, 4A and 103 (hBD1-3) for memory T cells and immature DCs is mediated through binding to the chemokine receptor CCR6 and probably another unidentified Gi-coupled receptor (Yang et al. 1999, 2000).
Like defensins, the human cathelicidin LL37 peptide is rich in positively-charged residues (Lehrer & Ganz 2002).
Expression of certain beta-defensins can be induced in response to various signals, such as bacteria, pathogen-associated molecular patterns (PAMPs), or proinflammatory cytokines (Ganz 2003, Yang et al. 2004). Like the alpha-defensins, copy number variation has been reported for DEFB4, DEFB103 and DEFB104 with individuals having 2-12 copies per diploid genome. In contrast DEFB1 does not show such variation but exhibits a number of SNPs (Hollox et al. 2003, Linzmier & Ganz 2005).
Evidence (PubMed): 12709350, 15032578, 11753073, 16039093, 14742239, 15033915, 10521347, 15009427, 16710608, 10914484, 11934878, 15582982, 11085990, 12916016, 16634647, 20385753, 12949495

Parent pathway: Defensins

Steps, following the curated links (steps without a link are placed after those that make their inputs):

Reaction 1: Beta-defensins are secreted
Equation: Beta-defensins [Golgi lumen] → Beta-defensins [extracellular region]
Beta defensin precursors are more simple in structure than those of alpha defensins, having a signal sequence, a short or absent propiece and the mature defensin sequence at the C-terminus. The signal sequence is cleaved off by a signal peptidase in the endoplasmic reticulum (Ganz 2003). Mature beta defensins 1, 2, 3, and 4 are secreted primarily by epithelial cells but are also produced by some immune cells such as monocytes, macrophages and dendritic cells (Duits et al. 2000, Ryan et al. 2003).
Where:
  Beta-defensins = any of DEFB1(?-68), DEFB4A(?-64), DEFB103A(23-67), DEFB104A(?-72), DEFB105A(?-78), DEFB106A(?-65), DEFB107A(?-70), DEFB108B(?-73), DEFB110(?-67), DEFB112(?-113), DEFB113(?-82), DEFB114(?-69), DEFB115(?-88), DEFB116(?-102), DEFB117(?-?), DEFB118(?-62), DEFB119(?-84), DEFB121(?-76), DEFB123(?-67), DEFB124(?-71), DEFB125(?-67), DEFB126(?-63), DEFB127(?-63), DEFB128(?-93), DEFB129(?-183), DEFB130A, DEFB130B, DEFB131(?-70) (DEFB131A), DEFB132(?-95), DEFB133(?-61), DEFB134(?-66), DEFB135(?-77), DEFB136(?-78), DEFB108P1 (DEFB108A), DEFB109P1 (DEFB109B)
Evidence (PubMed): 2997278, 9541493, 21122132, 12153515, 15019211
Leads to: step 2

Reaction 2: Beta-defensins bind microbial membranes causing disruption
Equation: anionic phospholipid [plasma membrane] + Beta-defensins [extracellular region] → Beta-defensins:anionic phospholipids [plasma membrane]
Binding and disruption of microbial membranes is widely believed to be the primary mechanism of action for beta-defensins. There is no direct evidence of this, but a growing number of studies support this model (Pazgier et al. 2006). Beta-defensins have antimicrobial properties that correlate with membrane permeabilization effects (Antcheva et al. 2004, Sahl et al. 2005, Yenugu et al. 2004). The sensitivity of microbes to beta-defensins correlates with the lipid composition of the membrane; more negatively-charged lipids correlate with larger beta-defensin 103-induced changes in membrane capacitance (Bohling et al. 2006). Beta-defensin-103 was observed to give rise to ionic currents in Xenopus membranes (Garcia et al. 2001) and cell wall perforation was observed in S. aureus when treated with HBD-3 (Harder et al. 2001). Two models explain how membrane disruption takes place. The 'pore model' postulates that beta-defenisns form transmembrane pores in a similar manner to alpha-defensins, while the 'carpet model' suggests that beta-defensins act as detergents, causing a less organised disruption. Beta-defensins have a structure that is topologically distinct from that of alpha-defensins, suggesting a different mode of dimerization and an electrostatic charge-based mechanism of membrane permeabilization rather than a mechanism based on formation of bilayer-spanning pores (Hoover et al. 2000).
Where:
  Beta-defensins:anionic phospholipids = complex of anionic phospholipid, Beta-defensins
Evidence (PubMed): 16634647, 14742239, 15033915, 11702237, 16710608, 10906336, 11085990, 15582982

Reaction 3: Beta-defensins 4A and 103 bind CCR2
Equation: CCR2 [plasma membrane] + Beta defensins 4A,103 [extracellular region] → Beta defensins 4A,103:CCR2 [plasma membrane]
human beta-defensin (hBD)4A and 103 interact with CCR2, a chemokine receptor expressed on monocytes, macrophages, and neutrophils.
Where:
  Beta defensins 4A,103 = any of DEFB4A(?-64), DEFB103A(23-67)
  Beta defensins 4A,103:CCR2 = complex of CCR2, Beta defensins 4A,103
Evidence (PubMed): 20483750

Reaction 4: Beta-defensins 1, 4A and 103 bind CCR6
Equation: Beta defensins 1,4A,103 [extracellular region] + CCR6 [plasma membrane] → Beta-defensins 1,4A,103:CCR6 [plasma membrane]
The chemotactic activity of beta-defensins 1, 4A and 103 (hBD1-3) for immune and inflammatory cells such as memory T cells and immature dendritic cells is mediated through binding to the chemokine receptor CCR6.
Where:
  Beta defensins 1,4A,103 = any of DEFB1(?-68), DEFB103A(23-67), DEFB4A(?-64)
  Beta-defensins 1,4A,103:CCR6 = complex of Beta defensins 1,4A,103, CCR6
Evidence (PubMed): 10521347, 10914484, 11934878

Reaction 5: Beta defensin 103 activates TLR1:TLR2
Equation: TLR1:TLR2 [plasma membrane] + DEFB103A(23-67) [extracellular region] → Beta defensin 103:TLR1:TLR2 [plasma membrane]
Beta defensin 103 (hBD-3) can induce expression of the costimulatory molecules CD80, CD86 and CD40 on monocytes and myeloid dendritic cells in a Toll-like receptor (TLR)-dependent manner. Activation by hBD-3 is mediated by an interaction that requires TLRs 1 and 2 (Funderburg et al. 2007, 2011).
Where:
  TLR1:TLR2 = complex of TLR2, TLR1
  Beta defensin 103:TLR1:TLR2 = complex of TLR1:TLR2, DEFB103A(23-67)
Evidence (PubMed): 18006661, 21896010

Members (39): CCR2, CCR6, DEFB1, DEFB103A, DEFB104A, DEFB105A, DEFB106A, DEFB107A, DEFB108A, DEFB108B, DEFB109B, DEFB110, DEFB112, DEFB113, DEFB114, DEFB115, DEFB116, DEFB117, DEFB118, DEFB119, DEFB121, DEFB123, DEFB124, DEFB125, DEFB126, DEFB127, DEFB128, DEFB129, DEFB130A, DEFB130B, DEFB131A, DEFB132, DEFB133, DEFB134, DEFB135, DEFB136, DEFB4A, TLR1, TLR2